Drug: Quinine dihydrochloride
KEGG drug D08461

Properties:
Formula: C20H24N2O2. 2HCl
Exact mass: 396.1371
Mol weight: 397.33

Efficacy:
Antimalarial

Metabolism:
Enzyme: CYP3A4
Transporter: ABCB1

Class:
Metabolizing enzyme substrate
DG01633  CYP3A/CYP3A4 substrate
DG02913  CYP3A4 substrate
Transporter substrate
DG01665  ABCB1 substrate

Classification:
Anatomical Therapeutic Chemical (ATC) classification > P ANTIPARASITIC PRODUCTS, INSECTICIDES AND REPELLENTS > P01 ANTIPROTOZOALS > P01B ANTIMALARIALS > P01BC Methanolquinolines > P01BC01 Quinine
Drug groups > Metabolizing enzyme substrate > DG01633  CYP3A/CYP3A4 substrate > DG02913  CYP3A4 substrate > DG01019  Quinine
Drug groups > Transporter substrate > DG01665  ABCB1 substrate > DG01019  Quinine
Antimicrobials > Antiparasitics > Antmalarials > Methanolquinoline
Drug metabolizing enzymes and transporters [br08309.html] > Drug metabolizing enzymes
Drug metabolizing enzymes and transporters [br08309.html] > Drug transporters

Comment:
ATC code: P01BC01
Chemical structure group: DG01019
Product (DG01019): D02262<US>

Cross-references:
CAS: 60-93-5
PubChem: 96025147
LigandBox: D08461
J-GLOBAL: J383.139F
